Molybdopterin biosynthesis in Xenopus laevis (African clawed frog)

Class: Cofactor biosynthesis

Member: Adenylyltransferase and sulfurtransferase MOCS3, gene mocs3, UniProt Q58E95, EC 2.7.7.80, 2.8.1.11
  [molybdopterin-synthase sulfur-carrier protein]-C-terminal Gly-Gly + ATP + H(+) = [molybdopterin-synthase sulfur-carrier protein]-C-terminal Gly-Gly-AMP + diphosphate [RHEA:43616]
  [molybdopterin-synthase sulfur-carrier protein]-C-terminal Gly-Gly-AMP + S-sulfanyl-L-cysteinyl-[cysteine desulfurase] + AH2 = [molybdopterin-synthase sulfur-carrier protein]-C-terminal-Gly-aminoethanethioate + L-cysteinyl-[cysteine desulfurase] + A + AMP + 2 H(+) [RHEA:48612]
  Cofactors: Zn(2+)
  Location: Cytoplasm, cytosol
  Function: Plays a central role in 2-thiolation of mcm(5)S(2)U at tRNA wobble positions of cytosolic tRNA(Lys), tRNA(Glu) and tRNA(Gln). Also essential during biosynthesis of the molybdenum cofactor. Acts by mediating the C-terminal thiocarboxylation of sulfur carriers urm1 and mocs2a. Its N-terminus first activates urm1 and mocs2a as acyl-adenylates (-COAMP), then the persulfide sulfur on the catalytic cysteine is transferred to urm1 and mocs2a to form thiocarboxylation (-COSH) of their C-terminus. The reaction probably involves hydrogen sulfide that is generated from the persulfide intermediate and that acts as a nucleophile towards urm1 and mocs2a. Subsequently, a transient disulfide bond is formed. Does not use thiosulfate as sulfur donor; nfs1 probably acting as a sulfur donor for thiocarboxylation reactions (By similarity).
  Evidence for the pathway: by sequence model
